Causal activity model. Organism: Mus musculus.

1. mRNA binding, enabled by Fxr1 [direct assay: PMID 35951695]
   occurs in: cytoplasm (part of spermatid) [PMID 35951695]
   part of: positive regulation of translation (part of spermatid development) [PMID 35951695]
   directly positively regulates (+) step 2 (Fxr1 molecular condensate scaffold activity) [direct assay: PMID 35951695]

2. molecular condensate scaffold activity, enabled by Fxr1 [direct assay: PMID 35951695]
   occurs in: cytoplasm (part of spermatid) [PMID 35951695]
   part of: membraneless organelle assembly (part of positive regulation of translation (part of spermatid development)) [PMID 35951695]
   directly positively regulates (+) step 3 (Eif4g3 translation initiation factor activity) [direct assay: PMID 35951695]

3. translation initiation factor activity, enabled by Eif4g3 [direct assay: PMID 35951695]
   occurs in: cytoplasm (part of spermatid) [PMID 35951695]
   part of: positive regulation of translation (part of spermatid development) [PMID 35951695]

Gene products: Eif4g3, Fxr1

Model: Liquid-liquid phase separation of FXR1 drives spermatogenesis by activating translation of stored mRNAs (Mouse)